fatty acid β-oxidation IV (unsaturated, even number)

Organism: Arabidopsis thaliana
Source: AraCyc PMN 17

Identifier: PWY-5138
Pathway class: Fatty Acid Degradation
References: PMID 1879422, 11080293, 11755682, 3369860, 3369861, 2013292, 1108029

Summary:
Supporting evidence for this pathway in Arabidopsis thaliana col: This pathway is on the list of Common Viridiplantae Pathways (CVP) generated for the COMET project, which includes pathways that are thought to be present in all or most Viridiplantae species including algae. All UPP pathways are automatically imported into databases regardless of Pathologic predictions. Summary from MetaCyc: Some of the most prevalent fatty acids in lipid storage tissues, such as linoleate and α-linolenate, contain cis-double bonds on even-numbered carbons. When such fatty acids are processed by the first enzyme of the core β-oxidation pathway, short-chain acyl-CoA oxidase (see fatty acid β-oxidation II (plant peroxisome)), they are converted into a 2-trans-4-cis-dienoyl-CoA. This intermediate cannot proceed directly through the core β-oxidation pathway, and must be processed via either of two alternative routes. In the first route a 2-trans-4-cis-dienoyl-CoA enters the so called reductase/isomerase pathway, which involves the enzymes 2,4-dienoyl-CoA reductase and delta-3, delta2-enoyl-CoA isomerase. In this route the dienoyl-CoA is converted to a trans-2-enoyl-CoA, which can be processed further by the core β-oxidation pathway. Alternatively, a 2-trans-4-cis-dienoyl-CoA can be converted to a cis-2-enoyl-CoA through one more cycle of core beta-oxidation pathway. A cis-2-enoyl-CoA cannot be completely degraded via the core β-oxidation pathway since its hydratation yields a (3R)-3-hydroxyacyl-CoA which is not a substrate for ENZRXN-12592. Thus, the D-3-hydroxyacyl-CoA enters the so called epimerase pathway that involves converting a (3R)-3-hydroxyacyl-CoA to a (3S)-3-hydroxyacyl-CoA by ENZRXN-12606. Alternatively, this conversion can be performed by two stereo-specific enoyl-CoA hydratases. The L-3-hydroxyacyl-CoA then returns to the core β-oxidation pathway for complete degradation. The enoyl-CoA isomerase and 3-hydroxyacyl-CoA epimerase activities, together with two enzyme activities also found in the core β-oxidation pathway, namely 2-enoyl-CoA hydratase and 3-hydroxyacyl-CoA dehydrogenase, are attributed to a single multifunctional protein (MFP). Studies in Cucumis sativus cotyledon suggested the epimerase pathway is much more effective than the reductase/isomerase pathway [PMID 1879422], whereas studies in Arabidopsis thaliana indicated that both pathways have a similar contribution [PMID 11080293].

Steps:
1. a (3R)-3-hydroxyacyl-CoA <=> a (3S)-3-hydroxyacyl-CoA (EC 5.1.2.3; OHBUTYRYL-COA-EPIM-RXN)
   no enzyme is linked to this step in the database
2. a (3R)-3-hydroxyacyl-CoA <=> a trans-2-enoyl-CoA + H2O (EC 4.2.1.119; RXN-7699)
   enzyme: 3R-hydroxyacyl-CoA dehydratase, encoded by AT1G76150; located in peroxisome; evidence: PMID 16982622. Note: AT1G76150 encodes a monofunctional enoyl-CoA hydratase 2. In-vitro enzyme assays demonstrated that the Arabidopsis enoyl-CoA hydratase 2 catalyzed the reversible conversion of trans-2-enoyl-CoA to 3R-hydroxyacyl-CoA. Overexpression and underexpression followed by metabolic profiling indicated that in vivo the enzyme is involved in degradation of fatty acids with a cis-unsaturated double bond at an even-number carbon [PMID 16982622].
3. a 2-trans-4-cis-dienoyl-CoA + NADPH + H+ => a (3E)-alk-3-enoyl-CoA + NADP+ (EC 1.3.1.124; RXN-7835)
   enzyme: 2,4-dienoyl-CoA reductase [(3E)-enoyl-CoA-producing], encoded by AT3G12800, AT2G07640, AT1G36580
4. a (3E)-alk-3-enoyl-CoA <=> a trans-2-enoyl-CoA (EC 5.3.3.8; RXN-7836)
   enzyme: Peroxisomal fatty acid beta-oxidation multifunctional protein MFP2, encoded by AT3G06860
   enzyme: delta3, delta2-enoyl-CoA isomerase, encoded by AT1G65520, AT4G14440; evidence: PMID 18657232. Note: There are three genes in the Arabidopsis genome encoding delta3-delta2-enoyl-CoA isomerase. Functional complementation experiment of a yeast mutant indicated all three genes are functional. In vitro enzyme assay also confirmed activity of ECI2 and ECI3. However, unlike ECI1 and ECI2 which are located in the peroxisome, ECI3 is located in the cytosol, not a location where fatty acid degradation occurs. It was speculated that ECI3 may still function in the cis/trans isomerization of similar double bonds of cytosolic metabolites.
   enzyme: Delta(3)-Delta(2)-enoyl-CoA isomerase, encoded by AIM1 (AT4G29010)
   enzyme: delta3, delta2-enoyl-CoA isomerase, encoded by IBR10 (AT4G14430); evidence: PMID 18657232, 17951448, 18725356. Note: ECI2 along with two other genes (ECI1, ECI3) in the Arabidopsis genome encode delta3-delta2-enoyl-CoA isomerases [PMID 18657232]. Functional complementation experiments using a yeast mutant indicate that all three genes are functional. In vitro enzyme assays confirm the activity of ECI2 and ECI3. ECI1 and ECI2 are located in the peroxisome [PMID 17951448]. The gene encoding this enzyme was also identified in a screen for indole-3-butyric acid (IBA)-resistant mutants [PMID 18725356] and called IBR3. This enzyme is predicted to catalyze a step in a β-oxidation-like conversion of the IBA storage compound to the biologically active auxin, indole-3-acetic acid (IAA) [PMID 18725356].
5. a trans-2-enoyl-CoA + H2O <=> a (3S)-3-hydroxyacyl-CoA (EC 4.2.1.17; ENOYL-COA-HYDRAT-RXN)
   enzyme: enoyl-CoA hydratase, encoded by AT3G06860, AIM1 (AT4G29010), AT4G16800
   follows step 2

Genes (15): ECH2, SDRB, AT2G07640, AT1G36580, MFP2, ECI1, AIM1, HCD1, IBR10, AT4G16800, RAN-1, RAN3, RAN2, AT5G60335, SCP2
